Organism: Clostridium scindens ATCC 35704
Source: RegPrecise 3
Regulator type: RNA regulatory element
Size: 5 genes in 1 operons
Method: comparative genomics reconstruction; positions are relative to the first gene's start codon

Regulated operons:
Operon aspS2-CLOSCI_03775-gatC-gatA-gatB
  Element: AACAAAAGCAATGAA... at -345 (score 72.4)
  aspS2 (CLOSCI_03776): Aspartyl-tRNA synthetase (EC 6.1.1.12)
  CLOSCI_03775: hypothetical protein
  gatC (CLOSCI_03774): Aspartyl-tRNA(Asn) amidotransferase subunit C (EC 6.3.5.6) @ Glutamyl-tRNA(Gln) amidotransferase subunit C (EC 6.3.5.7)
  gatA (CLOSCI_03773): Aspartyl-tRNA(Asn) amidotransferase subunit A (EC 6.3.5.6) @ Glutamyl-tRNA(Gln) amidotransferase subunit A (EC 6.3.5.7)
  gatB (CLOSCI_03772): Aspartyl-tRNA(Asn) amidotransferase subunit B (EC 6.3.5.6) @ Glutamyl-tRNA(Gln) amidotransferase subunit B (EC 6.3.5.7)

Regulon: T-box(Asn) regulon
Biological process: Amino acid metabolism
Effector: Asn-tRNA
Regulator family: RF00230
Regulog: T-box(Asn) - Clostridiaceae
